Metabolic origins of tocopherol biosynthetic precursors
Metabolic Origins and Transport of Vitamin E Biosynthetic Precursors. Sébastien Pellaud, et al. Front Plant Sci. 2017;8:1959. PMC5694494, F2

Metabolic origins of tocopherol biosynthetic precursors. Model representing the biosynthetic pathways, cellular compartments, and membrane transport proteins involved in the biosynthesis and transport of tocopherol precursors. Several studies suggest that the cytoplasmic MVA pathway might supply prenyl biosynthetic precursors such as farnesyl pyrophosphate for the synthesis of plastidic isoprenoids including carotenoids, plastoquinol-9, chlorophylls, and tocopherols. Compound names in red with an asterisk indicate that the corresponding radiolabeled molecule has been detected following feeding with radiolabeled mevalonate (cytoplasmic MVA pathway). Compound names topped with three red stars and one black star indicate that three quarters of the prenyl side chain of the molecule was radiolabeled following radiolabeled MVA feeding, while one quarter remained unlabeled. Biosynthetic enzymes in blue indicate that they have been demonstrated to be involved in tocopherol metabolism and that their subcellular localization was confirmed. In contrast, enzyme names in black have not been demonstrated involved in tocochromanol metabolism yet. Genetic and biochemical evidence in Arabidopsis and soybean show that HGA synthesis is localized in the cytoplasm. This implies the existence of membrane transport proteins exporting tyrosine and potentially HPP from plastids to the cytoplasm, and of transporter(s) importing HGA back into plastids. None of the transporters symbolized by gray boxes have been identified yet. CoA, coenzyme A; DMAPP, dimethylallyl pyrophosphate; E4P, D-erythrose-4-phosphate; FPP, farnesyl pyrophosphate; G3P, glyceraldehyde-3-phosphate; G4, chlorophyll synthase; GGPP, geranylgeranyl pyrophosphate; GGPPS, geranylgeranyl pyrophosphate synthase; GGR, geranylgeranyl reductase; Glu, L-glutamate; HGA, homogentisic acid; HGO, homogentisic acid dioxygenase; HPP, 4-hydroxyphenylpyruvate; HPPD, 4-hydroxyphenylpyruvate dioxygenase; IPP, isopentenyl pyrophosphate; 4-MA, 4-maleylacetoacetate; MEP, methylerythritol phosphate; MVA, mevalonate; 2-OG, 2-oxoglutarate; PEP, phosphoenolpyruvate; PPP, phytyl pyrophosphate; PYR, pyruvate; TAT, tyrosine aminotransferase; Tyr, tyrosine; VTE, vitamin E biosynthetic enzyme.
